Acetylcholinesterase (AchE) Inhibition leads to Acetylcholine accumulation in synapses
Key event relationship 11, AOP-Wiki
Upstream event: Acetylcholinesterase (AchE) Inhibition
Downstream event: Acetylcholine accumulation in synapses

Taxa (evidence): Metapenaeus monoceros (high), Philosamia ricini (high), Rana cyanophlyetis (moderate), Tilapia mossambica (high), rat (high), mouse (high), zebrafish (moderate), Japanese quail (moderate)
Life stages: All life stages
Sex: Unspecific (high)

Part of:
- Acetylcholinesterase inhibition leading to acute mortality (AOP 16)
- Acetylcholinesterase Inhibition Leading to Neurodegeneration (AOP 281)
- Acetylcholinesterase Inhibition leading to Acute Mortality via Impaired Coordination & Movement​ (AOP 312)
- Organo-Phosphate Chemicals induced inhibition of AChE  leading to impaired cognitive function (AOP 405)

Description:
-
AChE is an enzyme responsible for controlling the level of acetylcholine available at cholinergic synapses by degrading this neurotransmitter via hydrolysis to acetic acid and choline (Wilson 2010). Inhibition of AChE prevents degradation of acetylcholine which leads to accumulation of acetylcholine in synapses associated with muscarinic and nicotinic receptors (Soreq and Seidman, 2001; Lushington 2006).
- See KEGG Reaction R01026

Evidence collection:
As it pertains to AOP 281, evidence was collected in multiple ways: literature searches of external databases, review of related KEs and KERS in the AOPWiki, and consultation with experts. Extensive literature searches were conducted in Scopus, Pubmed, and Google Scholar using keywords applicable to each KE, with an initial focus on zebrafish data to then focusing on rat data. Related KEs and KERs in the AOPWiki were also reviewed for relevant evidence and their sources. The “snowball method” was used to find additional articles, i.e., relevant citations within an article were obtained if they provided additional evidence. EndNote reference managing software was used to store results from the literature searches and when possible, a pdf of the manuscript was attached to each record. Papers were reviewed and categorized by whether they contained data to support one or more parts of the AOP. An Excel spreadsheet was used to record reviewed papers and any information worth noting.

Biological plausibility:
- Acetylcholine is a critical neurotransmitter localized to neuronal synapses. Biological plausibility to support the relationship between AChE inhibition and accumulation of acetylcholine is rooted in evidence demonstrating that AChE catalyzes degradation of acetylcholine into choline and acetate. Therefore, inhibition of the AChE leads to acetylcholine accumulation.

Empirical evidence:
- In a study where female ICR mice were exposed to either the fenobucarb or propoxur, authors reported a significant increase in acetylcholine in brain tissue 10 minutes after injection, with a concurrent significant increase in AChE inhibition (Kobayashi et al., 1985).
- An acute (48h) sublethal exposure to methyl parathion found that AChE levels in brain tissue in fish (Oreochromis mossambicus) were significantly inhibited at all measured durations ranging from 12-48 hrs with inhibition increasing from 36-62% as compared to controls over the time span (Rao and Rao, 1984). The researchers found a significant increase in acetylcholine at all time courses measured (12-48hr) with acetylcholine levels increasing from 33-83% as compared to controls over the same time span (Rao and Rao, 1984).
- A study of quail (Coturnix japonica) exposed to lethal concentrations of two OP pesticides (i.e., DDVP or fenitrothion), found significant increases in total and free acetylcholine, and significant inhibition of AChE as compared to controls (Kobayashi et al., 1983).
- Measurements (in vitro) of AChE inhibition, acetylcholine and electrophysiological responses on the pedal ganglion of the gastropod Aplysia californica, were found to be dose-dependent, with increase in dose resulting in increased AChE inhibition, increased levels of acetylcholine, and a decrease in the electrophysiological response (Oyama et al., 1989).
- Wister rats injected with a sublethal concentration of dichlorvos found a significant decrease in AChE activity, increased acetylcholine concentrations, and enhanced contractile responses in jejunum muscle (Kobayashi et al., 1994).
- At sublethal concentrations ( 56% of the LD50), researchers found a statistically significant (18%) increase in the amount of acetylcholine in brain tissue of Charles River rats exposed to disulfoton for 3 days, with measured AChE inhibition of 68% as compared to controls (Stavinoha et al., 1969).
- An acute sublethal exposure of chlorpyrifos to Sprague-Dawley rats found significant dose and time related effects including increased inhibition of AChE, increased levels of acetylcholine, and significant impacts to motor activity (nocturnal rearing response) (Karanth et al., 2006).
- Tadpoles (20 d) were exposed to single sublethal concentration of the methyl parathion for 24 h. Analysis of brain tissue found a significant inhibition in AChE activity and a concurrent increase in acetylcholine levels, as compared to controls (Nayeemunnisa and Yasmeen 1986).
- Study of fourth instar Ailanthus silkworm exposed to malathion for 5 days found increased mortality, decreased AChE, and increases in acetylcholine as compared to controls (Pant and Katiyar 1983).
-
Faria et al (2015) exposed zebrafish (Danio rerio) larvae to different concentrations of chlorpyrifos oxon (CPO). A strong inhibitory effect on AChE activity was found as early as 1h after exposure with a 50% inhibitory concentration (IC50) of 64 nm CPO. The authors showed that the zebrafish model mimicked most of the effects seen in humans, including AChE inhibition, calcium dysregulation, ad inflammatory and immune responses.

Uncertainties and inconsistencies:
- No known qualitative inconsistencies or uncertainties associated with this relationship.

Known modulating factors:
Modulating Factor (MF) | MF Specification | Effect(s) on the KER | Reference(s)
enzyme | butylcholinesterase | Butylcholinesterase can affect the substrate interaction and should be accounted for | Wilson (2001)

Quantitative understanding:
The general kinetic equation is:
-
Where AX is the substrate, either acetylcholine or an inhibitor of AChE (e.g., OP or carbamate);
-
AChE-AX is the enzyme-substrate complex;
-
AChE-A is the acylated, carbamylated or phosphorylated enzyme;
-
X is the leaving group (e.g., choline);
-
AChE is the free enzyme; and
-
A is acetic acid, phosphate (P(=O)(=O)(R2)or methylamine.
-
In a normally functioning enzyme system k1 is the rate-limiting step for hydrolysis of acetylcholine, but k3 is the rate limiting step when AChE is inhibited by carbamates or OPs (Wilson 2010).
-
Some rate constants for OPs and carbamates have been published for use in PBPK models (Knaak et al., 2004, 2008)
Table 1: Summary of available quantitative data describing responses of ACh to AChE inhibition. Data are grouped by species.
AChE Inhibitor | CAS RN | Inhibitor Dosage | Species / Model | Brief Summary | Reference | |
Donezepil | 120014-06-4 | 0.625, 1.25, 2.5 (mg/kg) | Male Wistar rats (210-290 g | 7 weeks) | Timecourse data on both extracellular hippocampal ACh concentration and AChE activity given varying concentrations of inhibitor. Brain concentrations of drugs over time are also provided. | Kosasa et al., 1999 | |
Tacrine | 321-64-2 | 1.25, 2.5, 5, 10 (mg/kg) | |
ENA-713 (Rivastigmine) | 129101-54-8 | 0.625, 1.25, 2.5 (mg/kg) | |
Dichlorvos (DDVP) | 62-73-7 | 5 (mg/kg) | Male Wistar rats (180-230 g) | AChE activity (μmol AthCh hydrolyzed/g tissue) and ACh content (nmol ACh/g tissue) in jejunum either 10 minutes after single injection or 1 day after 10 injections. | Kobayashi et al., 1994 | |
Propoxur | 114-26-1 | 10 (mg/kg) | |
Paraquat (PQ) | 1910-42-5 | 0.1, 1, 10, 20, 30 (μM) | Wistar rats (fetal days 17-18) Primary hippocampal neurons | In Vitro AChE activity (% control) and ACh concentration (pmol / mL) at 24h and 14 days post exposure | Del Pino et al., 2017 | |
Tacrine | 321-64-2 | 1.25, 2.5, 5 (mg/kg) | Male Wistar rats (210-290 g | 6 weeks) | Timecourse data on both extracellular hippocampal ACh concentration and AChE activity given varying concentrations of inhibitor. Note: Several sections of text are verbatim from Kosasa et al., 1999. | Kim 2003 | |
Parathion (PS) | 56-38-2 | adult: 1.8, 3.4, 6, 9, 18, 27 (mg/kg) aged: 1.8, 3.4, 6, 9 (mg/kg) | Male Sprague-Dawley rats (adult: 3 months) (aged: 18 months) | Diaphragm and striatum AChE activity (% control). Striatal dialysates of ACh (fmol/60 μL fraction) on day 3 and 7 post-exposure | Karanth et al., 2007 | |
Chlorpyrifos (CPF) | 2921-88-2 | 84, 156, 279 (mg/kg) | Male Sprague-Dawley rats (325-350 g | 3 months) | Diaphragm and striatum cholinesterase activity (% control). ACh concentration (fmol/60 μL fraction) through In Vivo microdialysis at 1, 4, and 7 days post-exposure | Karanth et al., 2006 | |
Paraoxon | 311-45-5 | 0.03, 0.1, 1, 10 (μM) | Male Sprague-Dawley rats (275-299 g | 2-3 months) | Timecourse data on changes in striatal AChE activity (% control) and ACh concentration (fmole/fraction (60 μL)) over 4 hours post exposure. | Ray et al., 2009 | |
Propoxur | 114-26-1 | 10 (mg/kg) | Female ICR mice (30-40 g | 8-10 weeks) | AChE activity (μmol acetylthiocholine hydrolyzed /min/g wet tissue) and ACh content (nmol/g wet tissue) both measured at 0, 10, 60, 180 minutes after injection (and 360 minutes for AChE activity) | Kobayashi et al., 1988 | |
BPMC | 3766‑81‑2 | 10 (mg/kg) | Female ICR mice (30-40 g | 8-10 weeks) | Timecourse data on AChE activity (μmole acetylthiocholine hydrolyzed / min / g tissue or ml blood) and ACh content (nmol/g tissue) of forebrain homogenate, taken at 0, 10 and 60 minutes. | Kobayashi et al., 1985 | |
Propoxur | 114-26-1 | 2 (mg/kg) | |
DE-71 | 32534-81-9 | 31.0, 68.7, 227.6 (μg/L) | Zebrafish larvae | Changes in AChE activity (nmol / min / mg protein) and ACh concentration (nmol / mg protein) measured at 120 hours post-fertilization | Chen et al., 2012 | |
Dichlorvos (DDVP) | 62-73-7 | 3 (mg/kg) | Male Japanese quail (100 g | 8-14 weeks) | AChE activity (μmol ACh hydrolyzed/g) and ACh content (nmol ACh/g wet tissue) measured 10 and 60 minutes post exposure for DDVP and Fenitrothion, respectively. | Kobayashi et al., 1983 | |
Fenitrothion | 122-14-5 | 300 (mg/kg) | |
Methyl Parathion | 298-00-0 | 0.09 (ppm) | Tilapia mossambica | Timecourse data on AChE activity (μmol ACh hydrolysed/mg protein/h) and ACh content (μmole/g wt. tissue) in muscle, gill, liver, and brain tissue at 12, 24, 36, and 48 hr timepoints | Rao and Rao, 1984 | |
Methyl Parathion | 298-00-0 | 2.5 (ppm) | Rana cyanophilicitus Frog tadpole (1.5-2 g | 20 days) | AChE activity (μmol ACh hydrolyzed /min) and ACh content (μmol/g) measured after 24 hours post exposure | Yasmeen and Yasmeen, 1986 | |
Malathion | 121-75-5 | 60 µg each/g insect weight/day | Philosamia Ricini larvae | AChE activity and ACh concentration changes measured daily for 5 days. | Pant and Katiyar, 1983 | |

Response-response relationship:
Striatal AChE activity and extracellular ACh levels were measured in rats intracerebrally perfused with paraoxon (0, 0.03, 0.1, 1, 10 or 100 μM, 1.5 μl/min for 45 min). Acetylcholine was below the limit of detection at the low dose of paraoxon (0.1 uM), but was transiently elevated (0.5–1.5 hr) with 10 μM paraoxon. Concentration-dependent AchE inhibition was noted but reached a plateau of about 70% at 1 μM and higher concentrations (Ray, 2009).

Time scale:
The relationship between AChE inhibition and ACh accumulation at the synapse can be observed within 30 minutes after application of an AChE inhibitor (Ray, 2009). Other experiments have shown significant differences in ACh after AChE inhibition as soon as an hour after application of a chemical stressor (Kim et al., 2003, Faria et al., 2015).

Taxonomic applicability:
Cholinergic transmissions mediated by acetylcholinesterase occur in a wide variety of species, both vertebrates and invertebrates, and cholinergic transmissions occur at all stages in life.
Taxonomic Applicability
-
The literature includes many studies linking increases in acetylcholine in brain tissues after exposure to an OP or carbamate pesticide with increased AChE inhibition in various taxa. Examples include studies with crustacea (Reddy et al., 1990); tadpoles (Nayeemunnisa and Yasmeen, 1986); fish (Rao and Rao 1984; Verma et al., 1981); birds (Kobayashi et al., 1983); and rodents (Kobayashi et al., 1988).

References:
- Chen, L., Huang, C., Hu, C., Yu, K., Yang, L. & Zhou, B. 2012. Acute exposure to DE-71: Effects on locomotor behavior and developmental neurotoxicity in zebrafish larvae. Environmental Toxicology and Chemistry, 31, 2338-2344. DOI: 10.1002/etc.1958.
- Del Pino, J., Moyano, P., Díaz, G. G., Anadon, M. J., Diaz, M. J., García, J. M., Lobo, M., Pelayo, A., Sola, E. & Frejo, M. T. 2017. Primary hippocampal neuronal cell death induction after acute and repeated paraquat exposures mediated by AChE variants alteration and cholinergic and glutamatergic transmission disruption. Toxicology, 390, 88-99. DOI: 10.1016/j.tox.2017.09.008.
- Faria, M., Garcia-Reyero, N., Padrós, F., Babin, P. J., Sebastián, D., Cachot, J., Prats, E., Arick Ii, M., Rial, E., Knoll-Gellida, A., Mathieu, G., Le Bihanic, F., Escalon, B. L., Zorzano, A., Soares, A. M. & Raldúa, D. 2015. Zebrafish Models for Human Acute Organophosphorus Poisoning. Sci Rep, 5, 15591. DOI: 10.1038/srep15591.
- Karanth, S., Liu, J., Mirajkar, N. & Pope, C. 2006. Effects of acute chlorpyrifos exposure on in vivo acetylcholine accumulation in rat striatum. Toxicology and Applied Pharmacology, 216, 150-156. DOI: https://doi.org/10.1016/j.taap.2006.04.006.
- Karanth, S., Liu, J., Ray, A. & Pope, C. 2007. Comparative in vivo effects of parathion on striatal acetylcholine accumulation in adult and aged rats. Toxicology, 239, 167-179. DOI: https://doi.org/10.1016/j.tox.2007.07.004.
- Kim, Y. K., Koo, B. S., Gong, D. J., Lee, Y. C., Ko, J. H. & Kim, C. H. 2003. Comparative effect of Prunus persica L. BATSCH-water extract and tacrine (9-amino-1,2,3,4-tetrahydroacridine hydrochloride) on concentration of extracellular acetylcholine in the rat hippocampus. J Ethnopharmacol, 87, 149-54. DOI: 10.1016/s0378-8741(03)00106-5.
- Kobayashi, H., Sato, I., Akatsu, Y., Fujii, S., Suzuki, T., Matsusaka, N. & Yuyama, A. 1994. Effects of single or repeated administration of a carbamate, propoxur, and an organophosphate, DDVP, on jejunal cholinergic activities and contractile responses in rats. J Appl Toxicol, 14, 185-90. DOI: 10.1002/jat.2550140307.
- Kobayashi, H., Yuyama, A., Kajita, T., Shimura, K., Ohkawa, T. & Satoh, K. 1985. Effects of insecticidal carbamates on brain acetylcholine content, acetylcholinesterase activity and behavior in mice. Toxicology Letters, 29, 153-159. DOI: https://doi.org/10.1016/0378-4274(85)90036-0.
- Kobayashi, H., Yuyama, A., Kudo, M. & Matsusaka, N. 1983. Effects of organophosphorus compounds, O,O-dimethyl O-(2,2-dichlorovinyl)phosphate (DDVP) and O,O-dimethyl O-(3-methyl 4-nitrophenyl)phosphorothioate (fenitrothion), on brain acetylcholine content and acetylcholinesterase activity in Japanese quail. Toxicology, 28, 219-227. DOI: https://doi.org/10.1016/0300-483X(83)90119-1.
- Kobayashi, H., Yuyama, A., Ohkawa, T. & Kajita, T. 1988. Effect of Single or Chronic Injection with a Carbamate, Propoxur, on the Brain Cholinergic System and Behavior of Mice. The Japanese Journal of Pharmacology, 47, 21-27. DOI: 10.1254/jjp.47.21.
- Kosasa, T., Kuriya, Y., Matsui, K. & Yamanishi, Y. 1999. Effect of donepezil hydrochloride (E2020) on basal concentration of extracellular acetylcholine in the hippocampus of rats. European Journal of Pharmacology, 380, 101-107. DOI: 10.1016/S0014-2999(99)00545-2.
- Lushington, G. H., Guo, J. X. & Hurley, M. M. 2006. Acetylcholinesterase: molecular modeling with the whole toolkit. Curr Top Med Chem, 6, 57-73. DOI: 10.2174/156802606775193293.
- Nayeemunnisa and Yasmeen, N. 1986. On the Presence of Calmodulin in the Brain of Control and Methyl Parathion-Exposed Developing Tadpoles of Frog, Rana cyanophlictis. Curr.Sci.(Bangalore) 55[11], 546-548.
- Oyama, Y., Hori, N., Evans, M. L., Allen, C. N. & Carpenter, D. O. 1989. Electrophysiological estimation of the actions of acetylcholinesterase inhibitors on acetylcholine receptor and cholinesterase in physically isolated Aplysia neurones. Br J Pharmacol, 96, 573-82. DOI: 10.1111/j.1476-5381.1989.tb11855.x.
- Pant, R. & Katiyar, S. K. 1983. Effect of malathion and acetylcholine on the developing larvae ofPhilosamia ricini (Lepidoptera: Saturniidae). Journal of Biosciences, 5, 89-95. DOI: 10.1007/BF02702598.
- Rao, K. S. P. & Rao, K. V. R. 1984. Impact of methyl parathion toxicity and eserine inhibition on acetylcholinesterase activity in tissues of the teleost (Tilapia mossambica) — a correlative study. Toxicology Letters, 22, 351-356. DOI: https://doi.org/10.1016/0378-4274(84)90113-9.
- Ray, A., Liu, J., Karanth, S., Gao, Y., Brimijoin, S. & Pope, C. 2009. Cholinesterase inhibition and acetylcholine accumulation following intracerebral administration of paraoxon in rats. Toxicology and applied pharmacology, 236, 341-347. DOI: 10.1016/j.taap.2009.02.022.
- Reddy, M. S., Jayaprada, P. & Rao, K. V. 1990. Impact of methylparathion and malathion on cholinergic and non-cholinergic enzyme systems of penaeid prawn, Metapenaeus monoceros. Biochem Int, 22, 769-79.
- Soreq, H. & Seidman, S. 2001. Acetylcholinesterase--new roles for an old actor. Nat Rev Neurosci, 2, 294-302. DOI: 10.1038/35067589.
- Stavinoha, W. B., Ryan, L. C. & Smith, P. W. 1969. Biochemical effects of an organophosphorus cholinesterase inhibitor on the rat brain. Ann N Y Acad Sci, 160, 378-82. DOI: 10.1111/j.1749-6632.1969.tb15859.x.
- Verma, S. R., Tonk, I. P., Gupta, A. K. & Dalela, R. C. 1981. In vivo enzymatic alterations in certain tissues of Saccobranchus fossilis following exposure to four toxic substances. Environmental Pollution Series A, Ecological and Biological, 26, 121-127. DOI: https://doi.org/10.1016/0143-1471(81)90042-8.
- Wilson, B. W. 2001. CHAPTER 48 - Cholinesterases. In: KRIEGER, R. I. & KRIEGER, W. C. (eds.) Handbook of Pesticide Toxicology (Second Edition). San Diego: Academic Press.
- Wilson, B. W. 2010. Cholinesterases. In: KRIEGER, R. (ed.) Hayes' Handbook of Pesticide Toxicology. Third ed. Amsterdam, The Netherlands: Elsevier.
- Yasmeen, N. & Yasmeen, N. 1986. ON THE PRESENCE OF CALMODULIN IN THE BRAIN OF CONTROL AND METHYL PARATHION-EXPOSED DEVELOPING TADPOLES OF FROG, RANA CYANOPHLICTIS. Current Science, 55, 546-548. http://www.jstor.org/stable/24090019